SQNYPIVQ-Cleavage-Sites (cpd28158) in ModelSEED biochemistry

Synonyms: an authentic SQNY-PIVQ cleavage site

MetaCyc SQNYPIVQ-Cleavage-Sites

Consumed in:
- SQNYPIVQ-Cleavage-Sites <=> Mature-P17-Matrix + P24-Capsid-Proteins (rxn21434, EC 3.4.23.50)
- H2O + SQNYPIVQ-Cleavage-Sites <=> Mature-P17-Matrix + P24-Capsid-Proteins (rxn41722, EC 3.4.23.50)